Measured equilibrium constants and enthalpies of enzyme-catalysed reactions
citrate(aq) = acetate(aq) + oxaloacetate(aq)
  Tate S.S.; Datta S.P.; Biochem. J.; 94 470 (1965). Method: chemical analysis and spectrophotometry. Buffer: triethanolamine + HCl.
  - K' 0.138, T 298.15 K, pH 8.4, pMg 3.49, I 0.1 M, rating A
  - K' 0.123, T 298.15 K, pH 8.4, pMg 3.21, I 0.1 M, rating A
  - K' 0.0986, T 298.15 K, pH 8.4, pMg 3.2, I 0.1 M, rating A
  - K' 0.0739, T 298.15 K, pH 8.4, pMg 3.2, I 0.1 M, rating A
  - K' 0.0218, T 298.15 K, pH 8.4, pMg 2.22, I 0.1 M, rating A
  - K' 0.0159, T 298.15 K, pH 8.4, pMg 2.07, I 0.1 M, rating A
  - K' 0.0178, T 298.15 K, pH 8.4, pMg 2.07, I 0.1 M, rating A
  - K' 0.0251, T 298.15 K, pH 8.4, pMg 2.02, I 0.1 M, rating A
  - K' 0.0592, T 298.15 K, pH 8.4, pMg 3.21, I 0.1 M, rating A
  - K' 0.0243, T 298.15 K, pH 8.4, pMg 2.03, I 0.1 M, rating A
  - K' 0.0184, T 298.15 K, pH 8.4, pMg 1.96, I 0.1 M, rating A
  - K' 0.0293, T 298.15 K, pH 8.4, pMg 2.42, I 0.1 M, rating A
  - K' 0.064, T 298.15 K, pH 8.4, pMg 3.16, I 0.1 M, rating A
  - K' 0.0457, T 298.15 K, pH 8.4, pMg 2.78, I 0.1 M, rating A
  - K' 0.043, T 298.15 K, pH 8.4, pMg 2.87, I 0.1 M, rating A
  - K' 0.0176, T 298.15 K, pH 8.4, pMg 2.05, I 0.1 M, rating A
  - K' 0.118, T 298.15 K, pH 8.4, pMg 3.51, I 0.1 M, rating A
  - K' 0.0667, T 298.15 K, pH 8.4, pMg 3, I 0.1 M, rating A
citrate(aq) = acetate(aq) + oxaloacetate(aq)
  Harvey R.J.; Collins E.B.; J. Biol. Chem.; 238 2648 (1963). Method: spectrophotometry. Buffer: phosphate (0.13 mol dm-3).
  - K' 0.0637, T 303.15 K, pH 7, rating C
citrate(aq) = acetate(aq) + oxaloacetate(aq)
  Smith R.A.; Stamer J.R.; Gunslaus I.C.; Biochim. Biophys. Acta; 19 567 (1956). Method: chemical analysis. Buffer: Tris (0.05 mol dm-3).
  - K' 0.64, T 300.15 K, pH 7.6, rating B
citrate(aq) = acetate(aq) + oxaloacetate(aq)
  Guynn R.W.; Gelberg H.J.; Veech R.L.; J. Biol. Chem.; 248 6957 (1973). Method: spectrophotometry. Buffer: potassium phosphate (0.025 mol dm-3).
  - K' 0.168, T 311.15 K, pH 7, pMg 2, I 0.25 M, rating A
  - K' 0.314, T 311.15 K, pH 7, pMg 2.29, I 0.25 M, rating A
  - K' 0.877, T 311.15 K, pH 7, pMg 3.94, I 0.25 M, rating A
  - K' 0.592, T 311.15 K, pH 7, pMg 2.7, I 0.25 M, rating A
  - K' 0.909, T 311.15 K, pH 7, pMg 2.99, I 0.25 M, rating A

Thermodynamics of the reactions of citrate (pro-3S)-lyase (EC 4.1.3.6), NIST TECRDB.